ModelSEED biochemistry: EC 3.1.1 (part 3 of 4)

469 reactions.

uronolactonase (rxn27435): H2O + D-Glucurono-6,2-lactone <=> H+ + GLUCURONATE. EC 3.1.1.19; dG'0 -4.3 +/- 0.6 kcal/mol (eQuilibrator); MetaCyc URONOLACTONASE-RXN; also called D-glucurono-6,2-lactone lactonohydrolase; glucuronolactonase
digallate acylhydrolase (rxn00040): H2O + Digallate => H+ + 2 Gallate. EC 3.1.1.20; dG'0 -11.7 +/- 0.8 kcal/mol (eQuilibrator); KEGG R00053; MetaCyc TANNASE-RXN; Rhea 16365, 16366, 16367, 16368; also called Tannin acylhydrolase; tannase; tannase S; tannin acetylhydrolase
(R)-3-((R)-3-Hydroxybutanoyloxy)-butanoate hydroxybutanoylhydrolase (rxn00038): H2O + (R)-3-((R)-3-Hydroxybutanoyloxy)butanoate => H+ + 2 (R)-3-Hydroxybutanoate. EC 3.1.1.22; KEGG R00048; MetaCyc HYDROXYBUTYRATE-DIMER-HYDROLASE-RXN; Rhea 10172, 10173, 10174, 10175; also called (R)-3-((R)-3-hydroxybutanoyloxy)butanoate hydroxybutanoylhydrolase; D-(-)-3-hydroxybutyrate-dimer hydrolase; hydroxybutyrate-dimer hydrolase
1-acylglycerol acylhydrolase (rxn00983): H2O + Glyceride <=> Carboxylic acid + Glycerol. EC 3.1.1.23, 3.1.1.79; KEGG R01351, R07293; Rhea 34019, 34020, 34021, 34022; also called Glycerol-ester acylhydrolase; monoacylglycerol acylhydrolase
2-acylglycerol acylhydrolase (rxn00984): H2O + 2-Glyceride <=> Carboxylic acid + Glycerol. EC 3.1.1.23; KEGG R01352; also called Glycerol-ester acylhydrolase
monoacylglycerol acylhydrolase (rxn15667): H2O + Glyceride <=> Carboxylic acid + Glycerol. EC 3.1.1.23, 3.1.1.79; KEGG R01351, R07293; Rhea 34019, 34020, 34021, 34022; also called 1-acylglycerol acylhydrolase; Glycerol-ester acylhydrolase; obsolete duplicate of rxn00983
glycerol-ester acylhydrolase (rxn17774): H2O + CPD-504 <=> Glycerol + Fatty-Acids. EC 3.1.1.23; MetaCyc 3.1.1.23-RXN; also called acylglycerol lipase; fatty acyl monoester lipase; monoacylglycerol hydrolase; monoacylglycerol lipase
unnamed reaction (rxn41822): H2O + 2-mono-C18:1 => H+ + Glycerol + Oleate. EC 3.1.1.23; dG'0 -7.7 +/- 0.7 kcal/mol (eQuilibrator); MetaCyc RXN-15088; Rhea 38491, 38492, 38493, 38494
4-carboxymethylbut-3-en-4-olide enol-lactonohydrolase (rxn02144): H2O + 3-oxoadipate-enol-lactone <=> 3-Oxoadipate. EC 3.1.1.24; KEGG R02991; MetaCyc 3-OXOADIPATE-ENOL-LACTONASE-RXN; BiGG OXOAEL, PCAD; Rhea 10184, 10185, 10186, 10187; also called 3-ketoadipate enol-lactonase; 3-oxoadipate enol-lactonase; 3-oxoadipate enol-lactone hydrolase; 3-oxoadipic enol-lactone hydrolase
D-Galactono-1,4-lactone hydroxyacylhydrolase (rxn02174): H2O + D-Galactono-1,4-lactone => H+ + D-Galactonate. EC 3.1.1.25; dG'0 -5.4 +/- 0.6 kcal/mol (eQuilibrator); KEGG R03034; MetaCyc GALACTONOLACTONASE-RXN; Rhea 44900, 44901, 44902, 44903; also called D-galactono-1,4-lactonase
1,4-Lactone hydroxyacylhydrolase (rxn06461): H2O + 1,4-Lactone <=> H+ + 4-Hydroxyacid. EC 3.1.1.25; KEGG R03708
1,4-lactone hydroxyacylhydrolase (rxn17380): H2O + CPD-8574 <=> 2 H+ + CPD-8575. EC 3.1.1.25; MetaCyc 14-LACTONASE-RXN; also called 1,4-lactonase; gamma-lactonase; not balanced as written (MI:R:1|CI:1)
1,2-Diacyl-3-beta-D-galactosyl-sn-glycerol acylhydrolase (rxn06387): 2 H2O + MGDG <=> 2 Carboxylic acid + Galactosylglycerol. EC 3.1.1.26; KEGG R03467
1,2-Diacyl-3-beta-D-galactosyl-sn-glycerol acylhydrolase (rxn15470): Galactosylglycerol + 2 Fatty acid <=> 2 H2O + MGDG. EC 3.1.1.26; KEGG R04471
galactolipid acylhydrolase (rxn19744): 2 H2O + D-Galactosyl-12-diacyl-glycerols <=> Galactosylglycerol + 2 Carboxylates. EC 3.1.1.26; MetaCyc GALACTOLIPASE-RXN; also called 1,2-diacyl-3-beta-D-galactosyl-sn-glycerol acylhydrolase; galactolipase; galactolipid lipase; polygalactolipase
GALACTOLIPASE-RXN.d (rxn27868): 2 H2O + D-Galactosyl-12-diacyl-glycerols <=> Galactosylglycerol + 2 Carboxylates. EC 3.1.1.26; MetaCyc GALACTOLIPASE-RXN; also called 1,2-diacyl-3-beta-D-galactosyl-sn-glycerol acylhydrolase; galactolipase; galactolipid acylhydrolase; galactolipid lipase; obsolete duplicate of rxn19744
4-Pyridoxolactone lactonohydrolase (rxn02145): H2O + 4-Pyridoxolactone => H+ + 4-Pyridoxate. EC 3.1.1.27; KEGG R02992; MetaCyc 4-PYRIDOXOLACTONASE-RXN; Rhea 14301, 14302, 14303, 14304; also called 4-pyridoxolactonase
O-Acylcarnitine acylhydrolase (rxn06062): H2O + O-Acylcarnitine <=> Carboxylic acid + Carnitine. EC 3.1.1.28; KEGG R01924; Rhea 17101, 17102, 17103, 17104
acylcarnitine hydrolase (rxn19055): H2O + O-Acyl-L-Carnitines <=> Carnitine + Fatty-Acids. EC 3.1.1.28; MetaCyc ACYLCARNITINE-HYDROLASE-RXN; also called HACH; O-acylcarnitine acylhydrolase; carnitine ester hydrolase; high activity acylcarnitine hydrolase
unnamed reaction (rxn41980): H2O + O-Long-Chain-Acyl-L-Carnitines <=> H+ + Carnitine + Long-Chain-Fatty-Acids. EC 3.1.1.28; MetaCyc ACYLCARNITINE-HYDROLASE-RXN
Aminoacyl-tRNA aminoacylhydrolase (rxn06624): H2O + N-Substituted aminoacyl-tRNA <=> H+ + tRNA + N-Substituted amino acid. EC 3.1.1.29; KEGG R04238
aminoacyl-tRNA hydrolase (rxn19162): H2O + N-Substituted-Aminoacyl-tRNA <=> N-Substituted-Amino-Acids + tRNA-Holder. EC 3.1.1.29; MetaCyc AMINOCYL-TRNA-HYDROLASE-RXN; also called N-substituted aminoacyl transfer RNA hydrolase; aminoacyl-tRNA aminoacylhydrolase; aminoacyl-transfer ribonucleate hydrolase; peptidyl-tRNA hydrolase; not balanced as written (MI:C:-13/H:-14/N:-11/O:-2/R:4|CI:-1)
L-asparaginyl-tRNAasn hydrolase (rxn22923): H2O + H+ + Charged-ASN-tRNAs <=> L-Asparagine + ASN-tRNAs. EC 3.1.1.29; MetaCyc RXN-12460
Aminoacyl-tRNA hydrolase (rxn27707): H2O + N-Substituted-Aminoacyl-tRNA <=> N-Substituted-Amino-Acids + Some-tRNA. EC 3.1.1.29; also called Peptidyl-tRNA hydrolase; not balanced as written (CPDFORMERROR)
Aminoacyl-tRNA aminoacylhydrolase (rxn31678): H2O + N-Substituted aminoacyl-tRNA <=> ADP + tRNA + N-Substituted amino acid. EC 3.1.1.29; not balanced as written (MI:C:10/H:11/N:5/O:10/P:2|CI:-4)
unnamed reaction (rxn42371): H2O + Charged-CYS-tRNAs <=> L-Cysteine + CYS-tRNAs. EC 3.1.1.29; MetaCyc RXN-16637
D-Arabinono-1,4-lactone lactonohydrolase (rxn01959): H2O + D-Arabinono-1,4-lactone => H+ + D-Arabinonate. EC 3.1.1.30; dG'0 -5.9 +/- 0.6 kcal/mol (eQuilibrator); KEGG R02714; MetaCyc D-ARABINONOLACTONASE-RXN; Rhea 23108, 23109, 23110, 23111; also called D-arabinonolactonase
6-Phospho-D-glucono-1,5-lactone lactonohydrolase (rxn01476): H2O + 6-phospho-D-glucono-1-5-lactone => H+ + 6-Phospho-D-gluconate. EC 3.1.1.31; dG'0 -5.3 +/- 0.4 kcal/mol (eQuilibrator); KEGG R02035; MetaCyc 6PGLUCONOLACT-RXN; BiGG PGL, SOL1, SOL2, SOL3, SOL4; Rhea 12556, 12557, 12558, 12559; also called 6-PGL; 6-phosphogluconolactonase; phosphogluconolactonase
6-phosphogluconolactonase (rxn19017): H2O + 6-phospho-D-glucono-1-5-lactone => H+ + 6-Phospho-D-gluconate. EC 3.1.1.31; dG'0 -5.3 +/- 0.4 kcal/mol (eQuilibrator); KEGG R02035; MetaCyc 6PGLUCONOLACT-RXN; BiGG PGL, SOL1, SOL2, SOL3, SOL4; Rhea 12556, 12557, 12558, 12559; also called 6-PGL; 6-Phospho-D-glucono-1,5-lactone lactonohydrolase; 6-phospho-D-glucono-1,5-lactone lactonohydrolase; phosphogluconolactonase; obsolete duplicate of rxn01476, rxn19018
6-phosphogluconolactonase (rxn19018): H2O + 6-phospho-D-glucono-1-5-lactone => H+ + 6-Phospho-D-gluconate. EC 3.1.1.31; dG'0 -5.3 +/- 0.4 kcal/mol (eQuilibrator); KEGG R02035; MetaCyc 6PGLUCONOLACT-RXN; BiGG PGL, SOL1, SOL2, SOL3, SOL4; Rhea 12556, 12557, 12558, 12559; also called 6-PGL; 6-Phospho-D-glucono-1,5-lactone lactonohydrolase; 6-phospho-D-glucono-1,5-lactone lactonohydrolase; phosphogluconolactonase; obsolete duplicate of rxn01476, rxn19017
Phosphatidylcholine 1-acylhydrolase (rxn05966): H2O + Lecithin <=> Carboxylic acid + 3-Lysolecithin. EC 3.1.1.32; KEGG R01314
Phosphatidylethanolamine 1-acylhydrolase (rxn06089): H2O + Phosphatidylethanolamine <=> Carboxylic acid + L-1-Lysophosphatidylethanolamine. EC 3.1.1.32; KEGG R02054
Phosphatidylserine 1-acylhydrolase (rxn06562): H2O + ps_BS <=> Carboxylic acid + 2-Acyl-sn-glycero-3-phosphoserine. EC 3.1.1.32; KEGG R04034
R07860 (rxn07650): H2O + Lecithin <=> 3-Lysolecithin + Linolenate. EC 3.1.1.32; KEGG R07860; not balanced as written (MI:C:17/H:28/R:-1|CI:-1)
Phospholipase A1 (phosphatidate, n-C12:0) (periplasm) (rxn09123): H2O + 1,2-didodecanoyl-sn-glycerol 3-phosphate <=> H+ + ddca + 2-dodecanoyl-sn-glycerol 3-phosphate. EC 3.1.1.32; BiGG PLIPA1A120pp; also called Phospholipase A1 (phosphatidate, n-C12:0)
Phospholipase A1 (phosphatidate, n-C14:0) (periplasm) (rxn09124): H2O + 1,2-ditetradecanoyl-sn-glycerol 3-phosphate <=> H+ + Myristic acid + 2-tetradecanoyl-sn-glycerol 3-phosphate. EC 3.1.1.32; BiGG PLIPA1A140pp; also called Phospholipase A1 (phosphatidate, n-C14:0)
Phospholipase A1 (phosphatidate, n-C14:1) (periplasm) (rxn09125): H2O + 1,2-ditetradec-7-enoyl-sn-glycerol 3-phosphate <=> H+ + tetradecenoate + 2-tetradec-7-enoyl-sn-glycerol 3-phosphate. EC 3.1.1.32; BiGG PLIPA1A141pp; also called Phospholipase A1 (phosphatidate, n-C14:1)
Phospholipase A1 (phosphatidate, n-C16:0) (periplasm) (rxn09126): H2O + 1,2-dihexadecanoyl-sn-glycerol 3-phosphate <=> H+ + Palmitate + 2-hexadecanoyl-sn-glycerol 3-phosphate. EC 3.1.1.32; BiGG PLIPA1A160pp; also called Phospholipase A1 (phosphatidate, n-C16:0)
Phospholipase A1 (phosphatidate, n-C16:1) (periplasm) (rxn09127): H2O + 1,2-dihexadec-9-enoyl-sn-glycerol 3-phosphate <=> H+ + hexadecenoate + 2-hexadec-9-enoyl-sn-glycerol 3-phosphate. EC 3.1.1.32; BiGG PLIPA1A161pp; also called Phospholipase A1 (phosphatidate, n-C16:1)
Phospholipase A1 (phosphatidate, n-C18:0) (periplasm) (rxn09128): H2O + 1,2-dioctadecanoyl-sn-glycerol 3-phosphate <=> H+ + ocdca + 2-octadecanoyl-sn-glycerol 3-phosphate. EC 3.1.1.32; BiGG PLIPA1A180pp; also called Phospholipase A1 (phosphatidate, n-C18:0)
Phospholipase A1 (phosphatidate, n-C18:1) (periplasm) (rxn09129): H2O + 1,2-dioctadec-11-enoyl-sn-glycerol 3-phosphate <=> H+ + octadecenoate + 2-octadec-11-enoyl-sn-glycerol 3-phosphate. EC 3.1.1.32; BiGG PLIPA1A181pp; also called Phospholipase A1 (phosphatidate, n-C18:1)
Phospholipase A1 (phosphatidylethanolamine, n-C12:0) (periplasm) (rxn09130): H2O + phosphatidylethanolamine didodecanoyl <=> H+ + ddca + 2-Acyl-sn-glycero-3-phosphoethanolamine dodecanoyl. EC 3.1.1.32; BiGG PLIPA1E120pp; also called Phospholipase A1 (phosphatidylethanolamine, n-C12:0)
Phospholipase A1 (phosphatidylethanolamine, n-C14:0) (periplasm) (rxn09131): H2O + phosphatidylethanolamine ditetradecanoyl <=> H+ + Myristic acid + 2-Acyl-sn-glycero-3-phosphoethanolamine tetradecanoyl. EC 3.1.1.32; BiGG PLIPA1E140pp; also called Phospholipase A1 (phosphatidylethanolamine, n-C14:0)
Phospholipase A1 (phosphatidylethanolamine, n-C14:1) (periplasm) (rxn09132): H2O + phosphatidylethanolamine ditetradec-7-enoyl <=> H+ + tetradecenoate + 2-Acyl-sn-glycero-3-phosphoethanolamine tetradec-7-enoyl. EC 3.1.1.32; BiGG PLIPA1E141pp; also called Phospholipase A1 (phosphatidylethanolamine, n-C14:1)
Phospholipase A1 (phosphatidylethanolamine, n-C16:0) (periplasm) (rxn09133): H2O + phosphatidylethanolamine dihexadecanoyl <=> H+ + Palmitate + 2-Acyl-sn-glycero-3-phosphoethanolamine (n-C16:0). EC 3.1.1.32; BiGG PLIPA1E160, PLIPA1E160pp; also called Phospholipase A1 (phosphatidylethanolamine, n-C16:0)
Phospholipase A1 (phosphatidylethanolamine, n-C16:1) (periplasm) (rxn09134): H2O + phosphatidylethanolamine dihexadec-9enoyl <=> H+ + hexadecenoate + 2-Acyl-sn-glycero-3-phosphoethanolamine hexadec-9-enoyl. EC 3.1.1.32; BiGG PLIPA1E161pp; also called Phospholipase A1 (phosphatidylethanolamine, n-C16:1)
Phospholipase A1 (phosphatidylethanolamine, n-C18:0) (periplasm) (rxn09135): H2O + phosphatidylethanolamine dioctadecanoyl <=> H+ + ocdca + 2-Acyl-sn-glycero-3-phosphoethanolamine (n-C18:0). EC 3.1.1.32; BiGG PLIPA1E180, PLIPA1E180pp; also called Phospholipase A1 (phosphatidylethanolamine, n-C18:0)
Phospholipase A1 (phosphatidylethanolamine, n-C18:1) (periplasm) (rxn09136): H2O + phosphatidylethanolamine dioctadec-11-enoyl <=> H+ + octadecenoate + 2-Acyl-sn-glycero-3-phosphoethanolamine octadec-11-enoyl. EC 3.1.1.32; BiGG PLIPA1E181pp; also called Phospholipase A1 (phosphatidylethanolamine, n-C18:1)
Phospholipase A1 (phosphatidylglycerol, n-C12:0) (periplasm) (rxn09137): H2O + Phosphatidylglycerol didodecanoyl <=> H+ + ddca + 2-Acyl-sn-glycero-3-phosphoglycerol dodecanoyl. EC 3.1.1.32; BiGG PLIPA1G120pp; also called Phospholipase A1 (phosphatidylglycerol, n-C12:0)
Phospholipase A1 (phosphatidylglycerol, n-C14:0) (periplasm) (rxn09138): H2O + Phosphatidylglycerol ditetradecanoyl <=> H+ + Myristic acid + 2-Acyl-sn-glycero-3-phosphoglycerol tetradecanoyl. EC 3.1.1.32; BiGG PLIPA1G140pp; also called Phospholipase A1 (phosphatidylglycerol, n-C14:0)
Phospholipase A1 (phosphatidylglycerol, n-C14:1) (periplasm) (rxn09139): H2O + Phosphatidylglycerol ditetradec-7-enoyl <=> H+ + tetradecenoate + 2-Acyl-sn-glycero-3-phosphoglycerol tetradec-7-enoyl. EC 3.1.1.32; BiGG PLIPA1G141pp; also called Phospholipase A1 (phosphatidylglycerol, n-C14:1)
Phospholipase A1 (phosphatidylglycerol, n-C16:0) (periplasm) (rxn09140): H2O + Phosphatidylglycerol dihexadecanoyl <=> H+ + Palmitate + 2-Acyl-sn-glycero-3-phosphoglycerol hexadecanoyl. EC 3.1.1.32; BiGG PLIPA1G160pp; also called Phospholipase A1 (phosphatidylglycerol, n-C16:0)
Phospholipase A1 (phosphatidylglycerol, n-C16:1) (periplasm) (rxn09141): H2O + Phosphatidylglycerol dihexadec-9-enoyl <=> H+ + hexadecenoate + 2-Acyl-sn-glycero-3-phosphoglycerol hexadec-9-enoyl. EC 3.1.1.32; BiGG PLIPA1G161pp; also called Phospholipase A1 (phosphatidylglycerol, n-C16:1)
Phospholipase A1 (phosphatidylglycerol, n-C18:0) (periplasm) (rxn09142): H2O + Phosphatidylglycerol dioctadecanoyl <=> H+ + ocdca + 2-Acyl-sn-glycero-3-phosphoglycerol octadecanoyl. EC 3.1.1.32; BiGG PLIPA1G180pp; also called Phospholipase A1 (phosphatidylglycerol, n-C18:0)
Phospholipase A1 (phosphatidylglycerol, n-C18:1) (periplasm) (rxn09143): H2O + Phosphatidylglycerol dioctadec-11-enoyl <=> H+ + octadecenoate + 2-Acyl-sn-glycero-3-phosphoglycerol octadec-11-enoyl. EC 3.1.1.32; BiGG PLIPA1G181pp; also called Phospholipase A1 (phosphatidylglycerol, n-C18:1)
Phosphatidylcholine 1-acylhydrolase (rxn15170): H2O + Lecithin <=> 3-Lysolecithin + Fatty acid. EC 3.1.1.32; KEGG R01316
phosphatidylcholine 1-acylhydrolase (rxn20584): H2O + Lecithin <=> 2-Acylglycero-Phosphocholines + Fatty-Acids. EC 3.1.1.32; MetaCyc PHOSPHOLIPASE-A1-RXN; also called phospholipase A1
RXN-12430.c (rxn20585): H2O + 1-16:0-2-18:2-phosphatidylcholine => H+ + Palmitate + 1-(9Z,12Z-octadecadienoyl)-sn-glycero-3-phosphocholine. EC 3.1.1.32; MetaCyc RXN-12430
phosphatidylcholine 1-acylhydrolase (rxn20586): H2O + Lecithin <=> 2-Acylglycero-Phosphocholines + Fatty-Acids. EC 3.1.1.32; MetaCyc PHOSPHOLIPASE-A1-RXN; also called phospholipase A1; obsolete duplicate of rxn20584, rxn20587
phosphatidylcholine 1-acylhydrolase (rxn20587): H2O + Lecithin <=> 2-Acylglycero-Phosphocholines + Fatty-Acids. EC 3.1.1.32; MetaCyc PHOSPHOLIPASE-A1-RXN; also called phospholipase A1; obsolete duplicate of rxn20584, rxn20586
RXN0-6952.c (rxn26466): H2O + L-1-PHOSPHATIDYL-ETHANOLAMINE <=> 2-ACYL-GPE + Fatty-Acids. EC 3.1.1.32; MetaCyc RXN0-6952
RXN0-6952.e (rxn26467): H2O + L-1-PHOSPHATIDYL-ETHANOLAMINE <=> 2-ACYL-GPE + Fatty-Acids. EC 3.1.1.32; MetaCyc RXN0-6952; obsolete duplicate of rxn26466, rxn26468, rxn37818
RXN0-6952.p (rxn26468): H2O + L-1-PHOSPHATIDYL-ETHANOLAMINE <=> 2-ACYL-GPE + Fatty-Acids. EC 3.1.1.32; MetaCyc RXN0-6952; obsolete duplicate of rxn26466, rxn26467, rxn37818
Phospholipase A1 (phosphatidylethanolamine, n-C16:0) (periplasm) (rxn30317): H2O + phosphatidylethanolamine dihexadecanoyl <=> H+ + Palmitate + 2-Acyl-sn-glycero-3-phosphoethanolamine (n-C16:0). EC 3.1.1.32; BiGG PLIPA1E160, PLIPA1E160pp; also called Phospholipase A1 (phosphatidylethanolamine, n-C16:0); obsolete duplicate of rxn09133
Phospholipase A1 (phosphatidylethanolamine, n-C18:0) (periplasm) (rxn30318): H2O + phosphatidylethanolamine dioctadecanoyl <=> H+ + ocdca + 2-Acyl-sn-glycero-3-phosphoethanolamine (n-C18:0). EC 3.1.1.32; BiGG PLIPA1E180, PLIPA1E180pp; also called Phospholipase A1 (phosphatidylethanolamine, n-C18:0); obsolete duplicate of rxn09135
RXN0-6952.d (rxn37818): H2O + L-1-PHOSPHATIDYL-ETHANOLAMINE <=> 2-ACYL-GPE + Fatty-Acids. EC 3.1.1.32; MetaCyc RXN0-6952; obsolete duplicate of rxn26466, rxn26467, rxn26468
PHOSPHOLIPASE-A1-RXN.e (rxn38261): H2O + Lecithin <=> 2-Acylglycero-Phosphocholines + Carboxylates. EC 3.1.1.32
6-Acetyl-D-glucose acetylhydrolase (rxn00235): H2O + 6-Acetyl-D-glucose => D-Glucose + Acetate + H+. EC 3.1.1.33; dG'0 -7.4 +/- 0.7 kcal/mol (eQuilibrator); KEGG R00327; MetaCyc 6-ACETYLGLUCOSE-DEACETYLASE-RXN; Rhea 18485, 18486, 18487, 18488
6-Acetyl-D-glucose acetylhydrolase (rxn15036): H2O + 6-Acetyl-D-glucose => Acetate + H+ + beta-D-Glucose. EC 3.1.1.33; dG'0 -7.3 +/- 0.6 kcal/mol (eQuilibrator); KEGG R00327; MetaCyc 6-ACETYLGLUCOSE-DEACETYLASE-RXN; also called 6-O-acetylglucose deacetylase; 6-acetylglucose deacetylase
6-Acetyl-D-glucose acetylhydrolase (rxn15037): H2O + 6-Acetyl-D-glucose => Acetate + H+ + alpha-D-Glucose. EC 3.1.1.33; dG'0 -7.3 +/- 0.6 kcal/mol (eQuilibrator); KEGG R00327
Glycerol acylhydrolase (rxn05987): Carboxylic acid + Glycerol <=> Triglyceride. EC 3.1.1.34; KEGG R01350; not balanced as written (MI:C:2/H:-4/O:1/R:2)
diacylglycerol lipase (rxn20047): H2O + Triacylglycerols <=> 1,2-Diacyl-sn-glycerol + Carboxylates. EC 3.1.1.34; MetaCyc LIPOPROTEIN-LIPASE-RXN; also called clearing factor lipase; diacylglycerol hydrolase; diglyceride lipase; lipemia-clearing factor
unnamed reaction (rxn45336): H2O + 1,2-Diacyl-sn-glycerol <=> CPD-409 + Fatty-Acids. EC 3.1.1.34; MetaCyc RXN-1602
Dihydrocoumarin lactonohydrolase (rxn02621): H2O + Dihydrocoumarin => H+ + Melilotate. EC 3.1.1.35; KEGG R03692; MetaCyc DIHYDROCOUMARIN-LIPASE-RXN; Rhea 10360, 10361, 10362, 10363; also called Dihydrocoumarin lipase; dihydrocoumarin hydrolase
Dihydrocoumarin lipase (rxn33435): H2O + Dihydrocoumarin => H+ + Melilotate. EC 3.1.1.35; KEGG R03692; MetaCyc DIHYDROCOUMARIN-LIPASE-RXN; Rhea 10360, 10361, 10362, 10363; also called Dihydrocoumarin lactonohydrolase; dihydrocoumarin hydrolase; dihydrocoumarin lactonohydrolase; obsolete duplicate of rxn02621, rxn33443
Dihydrocoumarin lipase (rxn33443): H2O + Dihydrocoumarin => H+ + Melilotate. EC 3.1.1.35; KEGG R03692; MetaCyc DIHYDROCOUMARIN-LIPASE-RXN; Rhea 10360, 10361, 10362, 10363; also called Dihydrocoumarin lactonohydrolase; dihydrocoumarin hydrolase; dihydrocoumarin lactonohydrolase; obsolete duplicate of rxn02621, rxn33435
limonin-D-ring-lactone hydrolase (rxn02588): 2 H2O + Evodin => 2 H+ + Limonoate. EC 3.1.1.36; MetaCyc LIMONIN-D-RING-LACTONASE-RXN; Rhea 10896, 10897, 10898, 10899; also called Limonoate-D-ring-lactone lactonohydrolase; limonin lactone hydrolase; limonin-D-ring-lactonase; limonoate-D-ring-lactone lactonohydrolase
Limonoate-D-ring-lactone lactonohydrolase (rxn11989): H2O + Evodin => H+ + Limonoate. EC 3.1.1.36; KEGG R03624; not balanced as written (MI:H:1/O:1|CI:-1)
Limonin-D-ring-lactone lactonohydrolase (rxn13948): H2O + Evodin <=> H+ + Limonoate A-ring-lactone. EC 3.1.1.36; KEGG R08462
Testololactone lactonohydrolase (rxn02603): H2O + Testololactone <=> H+ + Testolate. EC 3.1.1.37; KEGG R03641; MetaCyc STEROID-LACTONASE-RXN; Rhea 13721, 13722, 13723, 13724; also called steroid-lactonase
Triacetolactone lactonohydrolase (rxn02630): H2O + Triacetate lactone => H+ + Triacetate. EC 3.1.1.38; KEGG R03702; MetaCyc RXN-20777, TRIACETATE-LACTONASE-RXN; Rhea 22260, 22261, 22262, 22263; also called TAL hydrolase; triacetate lactone hydrolase; triacetate-lactonase; triacetic acid lactone hydrolase
Actinomycin lactonohydrolase (rxn06462): H2O + Actinomycin <=> Actinomycinic monolactone. EC 3.1.1.39; KEGG R03711; MetaCyc ACTINOMYCIN-LACTONASE-RXN; also called actinomycin lactonase; not balanced as written (MI:C:46/H:73/N:8/O:12/R:-2|CI:-1)
unnamed reaction (rxn43063): H2O + Dactinomycin <=> H+ + Actinomycinic monolactone. EC 3.1.1.39; MetaCyc ACTINOMYCIN-LACTONASE-RXN
orsellinate-depside hydrolase (rxn00041): H2O + Lecanoric acid => H+ + 2 Orsellinate. EC 3.1.1.40; dG'0 -11.8 +/- 0.8 kcal/mol (eQuilibrator); KEGG R00054; MetaCyc ORSELLINATE-DEPSIDE-HYDROLASE-RXN; Rhea 19549, 19550, 19551, 19552; also called lecanorate hydrolase
Cephalosporin-C acetylhdrolase (rxn02196): H2O + Cephalosporin C => Acetate + H+ + Deacetylcephalosporin C. EC 3.1.1.41; dG'0 -7.3 +/- 0.6 kcal/mol (eQuilibrator); KEGG R03062; MetaCyc CEPHALOSPORIN-C-DEACETYLASE-RXN; Rhea 22596, 22597, 22598, 22599; also called cephalosporin C acetyl-esterase; cephalosporin C acetyl-hydrolase; cephalosporin C acetylase; cephalosporin C acetylesterase
unnamed reaction (rxn46374): Acetate + H+ => H2O + Cephalosporin C. EC 3.1.1.41; MetaCyc CEPHALOSPORIN-C-DEACETYLASE-RXN; not balanced as written (MI:C:-14/H:-18/N:-3/O:-7/S:-1|CI:1)
Chlorogenate hydroloase (rxn02149): H2O + Chlorogenate => H+ + Quinate + Caffeate. EC 3.1.1.42; KEGG R02997; MetaCyc CHLOROGENATE-HYDROLASE-RXN; Rhea 20689, 20690, 20691, 20692
chlorogenase (rxn19301): H2O + Chlorogenate => H+ + Quinate + CAFFEATE. EC 3.1.1.42; MetaCyc CHLOROGENATE-HYDROLASE-RXN; also called chlorogenate hydrolase; chlorogenic acid esterase
alpha-Amino-acid-ester aminoacylhydrolase (rxn06615): H2O + alpha-Amino acid ester <=> Alcohol + H+ + alpha-Amino acid. EC 3.1.1.43; KEGG R04191; Rhea 17241, 17242, 17243, 17244
alpha-amino acid ester hydrolase (rxn19145): H2O + alpha-Amino acid ester <=> H+ + Alcohols + Alpha-Amino-Acids. EC 3.1.1.43; MetaCyc ALPHA-AMINO-ACID-ESTERASE-RXN; also called alpha-amino-acid esterase; alpha-amino-acid-ester aminoacylhydrolase
Oxaloacetate-4-methyl-ester oxaloacetohydrolase (rxn00845): H2O + Oxaloacetate 4-methyl ester <=> Oxaloacetate + H+ + Methanol. EC 3.1.1.44; KEGG R01144; MetaCyc 4-METHYLOXALOACETATE-ESTERASE-RXN; Rhea 10564, 10565, 10566, 10567; also called 4-methyloxaloacetate esterase
4-Carboxymethylenebut-2-en-4-olide lactonohydrolase (rxn02747): H2O + 4-Carboxymethylenebut-2-en-4-olide <=> H+ + Maleylacetate. EC 3.1.1.45; KEGG R03893; MetaCyc CARBOXYMETHYLENEBUTENOLIDASE-RXN; also called carboxymethylene butenolide hydrolase; carboxymethylenebutenolidase; dienelactone hydrolase; maleylacetate enol-lactonase
Protoanemonin lactonohydrolase (rxn03800): H2O + Protoanemonin <=> H+ + cis-Acetylacrylate. EC 3.1.1.45; KEGG R05510
R05511 (rxn03801): H+ + 2-Chloromaleylacetate => H2O + cis-2-Chlorodienelactone. EC 3.1.1.45; KEGG R05511; MetaCyc RXN-9857
4-carboxymethylenebut-2-en-4-olide lactonohydrolase (rxn04650): H2O + 2,5-Dichloro-carboxymethylenebut-2-en-4-olide => H+ + 2,5-Dichloro-4-oxohex-2-enedioate. EC 3.1.1.45; KEGG R06835; MetaCyc RXN-9890
4-carboxymethylenebut-2-en-4-olide lactonohydrolase (rxn04653): H2O + trans-4-Carboxymethylenebut-2-en-4-olide <=> H+ + Maleylacetate. EC 3.1.1.45; KEGG R06838; MetaCyc RXN-9868; also called carboxymethylene butenolide hydrolase; carboxymethylenebutenolidase; dienelactone hydrolase; maleylacetate enol-lactonase
5-fluoromuconolactone lactonohydrolase (rxn07908): H2O + 5-Fluoromuconolactone <=> 2 H+ + F- + Maleylacetate. EC 3.1.1.45; KEGG R08120
4-fluoromuconolactone lactonohydrolase (rxn07909): H2O + 4-Fluoromuconolactone <=> 2 H+ + F- + Maleylacetate. EC 3.1.1.45; KEGG R08121
2,3,5-trichlorodienelactone lactonohydrolase (rxn15998): H2O + 2,3,5-Trichlorodienelactone => H+ + 2,3,5-Trichloromaleylacetate. EC 3.1.1.45; KEGG R09136
dienelactone hydrolase (rxn16082): H+ + 3-Chloro-2-methylmaleylacetate => H2O + 3-Chloro-2-methyldienelactone. EC 3.1.1.45; KEGG R09220; MetaCyc RXN-10107
dienelactone hydrolase (rxn16084): H+ + 2-Chloro-5-methylmaleylacetate => H2O + 2-Chloro-5-methyl-cis-dienelactone. EC 3.1.1.45; KEGG R09222; MetaCyc RXN-10106
R05511_c (rxn31706): H2O + cis-2-Chlorodienelactone => ADP + 2-Chloromaleylacetate. EC 3.1.1.45; not balanced as written (MI:C:10/H:11/N:5/O:10/P:2|CI:-4)
4-carboxymethylenebut-2-en-4-olide lactonohydrolase (rxn31716): H2O + trans-4-Carboxymethylenebut-2-en-4-olide => ADP + Maleylacetate. EC 3.1.1.45; not balanced as written (MI:C:10/H:11/N:5/O:10/P:2|CI:-4)
CARBOXYMETHYLENEBUTENOLIDASE-RXN.d (rxn38059): H2O + 4-Carboxymethylenebut-2-en-4-olide <=> H+ + Maleylacetate. EC 3.1.1.45; KEGG R03893; MetaCyc CARBOXYMETHYLENEBUTENOLIDASE-RXN; also called 4-Carboxymethylenebut-2-en-4-olide lactonohydrolase; 4-carboxymethylenebut-2-en-4-olide lactonohydrolase; carboxymethylene butenolide hydrolase; carboxymethylenebutenolidase; obsolete duplicate of rxn02747
RXN-9868.d (rxn38509): H2O + trans-4-Carboxymethylenebut-2-en-4-olide <=> H+ + Maleylacetate. EC 3.1.1.45; KEGG R06838; MetaCyc RXN-9868; also called 4-carboxymethylenebut-2-en-4-olide lactonohydrolase; carboxymethylene butenolide hydrolase; carboxymethylenebutenolidase; dienelactone hydrolase; obsolete duplicate of rxn04653
Deoxylimonate A-ring-lactonohydrolase (rxn06488): H2O + Deoxylimonate <=> H+ + Deoxylimononic acid D-ring-lactone. EC 3.1.1.46; KEGG R03803; MetaCyc DEOXYLIMONATE-A-RING-LACTONASE-RXN; Rhea 14997, 14998, 14999, 15000; also called deoxylimonate A-ring-lactonase
1-Alkyl-2-acetyl-sn-glycero-3-phosphocholine acetohydrolase (rxn03077): H2O + 2-Acetyl-1-alkyl-sn-glycero-3-phosphocholine <=> Acetate + H+ + 1-Alkyl-sn-glycero-3-phosphocholine. EC 3.1.1.47; KEGG R04452; Rhea 17777, 17778, 17779, 17780
1-alkyl-2-acetyl-sn-glycero-3-phosphocholine acetylhydrolase (rxn17775): H2O + Alkyl-acetyl-glycero-phosphocholines <=> Acetate + H+ + 1-Alkyl-sn-glycero-3-phosphocholines. EC 3.1.1.47; MetaCyc 3.1.1.47-RXN; also called 1-alkyl-2-acetyl-sn-glycero-3-phosphocholine acetohydrolase; 1-alkyl-2-acetylglycerophosphocholine esterase; 2-acetyl-1-alkylglycerophosphocholine esterase; LDL-PLA(2)
Platelet-activating factor acetylhydrolase (rxn27549): H2O + Alkyl-acetyl-glycero-phosphocholines <=> Acetate + H+ + 1-Alkyl-sn-glycero-3-phosphocholines. EC 3.1.1.47; MetaCyc 3.1.1.47-RXN; also called 1-alkyl-2-acetyl-sn-glycero-3-phosphocholine acetohydrolase; 1-alkyl-2-acetyl-sn-glycero-3-phosphocholine acetylhydrolase; 1-alkyl-2-acetylglycerophosphocholine esterase; 2-acetyl-1-alkylglycerophosphocholine esterase; obsolete duplicate of rxn17775
N5-Acyl-L-ornithine-ester hydrolase (rxn06573): H2O + N5-Acyl-L-ornithine ester <=> Alcohol + H+ + N5-Acyl-L-ornithine. EC 3.1.1.48; KEGG R04070